Four models of chondrocyte transdifferentiation during endochondral ossification and the crosstalk network regulated by chondrocytes during endochondral ossification
Chondrocytes in fracture healing: A review of chondrocyte journey. Tao Zhang, et al. Chin Med J (Engl). 2026 May 07;139(12). PMC13282069, F1

Four models of chondrocyte transdifferentiation during endochondral ossification and the crosstalk network regulated by chondrocytes during endochondral ossification. ① The classical model pathway of endochondral ossification; ② Chondrocyte-to-osteoblast precursor transdifferentiation model pathway; ③ Chondrocyte dedifferentiation–redifferentiation model pathway; ④ Chondrocyte-to-osteoblast direct transdifferentiation model pathway. BMPs: Bone morphogenetic proteins; Ihh: Indian hedgehog; MMPs: Matrix metalloproteinases; OPG: Osteoprotegerin; RANKL: Receptor activator of nuclear factor kappa-B ligand; VEGF: Vascular endothelial growth factor; Wnts: Wingless related integration site
